Organism: Bos taurus
Type: enzyme
General function: Involved in iron ion binding
Specific function: Involved in the maturation of mitochondrial 4Fe-4S proteins functioning late in the iron-sulfur cluster assembly pathway. Probably involved in the binding of an intermediate of Fe/S cluster assembly.

## Associated metabolites
Iron

Protein: Iron-sulfur cluster assembly 1 homolog, mitochondrial (gene ISCA1, UniProt Q3SZG8, BMDBP01943)